LILRA2 (Homo sapiens): relations recorded in Comparative Toxicogenomics Database

LILRA2 is affected by Mercury [PMID 16823088]; S-(1,2-dichlorovinyl)-L-cysteine [PMID 35811015]; acetylsalicylic acid [PMID 15928584]; aflatoxin B1 [PMID 27153756]; all-trans-retinoic acid [PMID 15498508, 33167477]; benzo[a]pyrene [PMID 22316170, 27901495]; beta-naphthoflavone [PMID 32858204]; copper(II) sulfate [PMID 19549813]; cyclosporin A [PMID 25562108]; lipopolysaccharide [PMID 35811015]; nickel atom [PMID 25583101]; pioglitazone [PMID 30031879]; tamibarotene [PMID 15498508]; testosterone [PMID 33359661]; tris(2-butoxyethyl) phosphate [PMID 29024780]; valproic acid [PMID 29154799].